EC 2.3.1.21: carnitine O-palmitoyltransferase (BRENDA) (part 5 of 12)
Reaction: palmitoyl-CoA + L-carnitine = CoA + L-palmitoylcarnitine

Inhibitors (-) (continued):
- Short chain-length fatty acylcarnitine derivatives; Rattus norvegicus [Kopec 1973]
- succinyl-CoA (partial proteolysis of CPT I slightly diminishes the inhibitory effect); Rattus norvegicus [Kashfi 1994]
- tetradecylglycidyl-CoA (CPTo); Rattus norvegicus [Murthy 1990a]
- tetradecylglycidyl-CoA (and analogues, irreversible); Rattus norvegicus [Declercq 1987]
- thiolcarnitine (ability to act as substrate or inhibitor of CPT is dependent on the nature of CPT and on chain length of the acyl-CoA cosubstrate); Rattus norvegicus [Murthy 1990b]
- trans-2-hexadecenoyl-CoA (competitive); Homo sapiens [Violante 2010]
- Triton X-100 (complete loss of CPT I activity, no loss of CPT II activity); Homo sapiens, Mus musculus, Platyrrhini, Rattus norvegicus [Woeltje 1990b]
- Triton X-100 (erythrocyte enzyme is not affected); Homo sapiens [Ramsay 1991]
- Triton X-100 (mutant CPT); Homo sapiens [Zierz 1987]
- Triton X-100 (only CPTo); Rattus norvegicus [Murthy 1987]
- Triton X-100 (recombinant CPT I, complete inactivation at 5%, at least partly reversible); Homo sapiens [Zhu 1997]
- Trypsin (mitochondria, malonyl-CoA protects); Rattus norvegicus [Kashfi 1991]
- Trypsin (peroxisomal and mitochondrial isozymes); Gallus gallus [Ishii 1987]
- tumor necrosis factor-alpha (the enzymatic activity significantly declines by treatment with 25 ng/ml for 30 min); Homo sapiens [Setoyama 2013]
- Tween 20; Bos taurus [Ramsay 1987]
- Tween 20 (only CPTo at 2% and above); Rattus norvegicus [Murthy 1987]

Ki:
- inhibition kinetics with malonyl-CoA; Homo sapiens [Lopez-Vinas 2007]
- tissue-specific inhibition kinetics; Homo sapiens, Rattus norvegicus [Bentebibel 2006]
- 0.00022 mM for malonyl-CoA; Homo sapiens [Zierz 1987]
- 0.00066 mM for 2-bromopalmitoyl-CoA; Bos taurus [Ramsay 1987]
- 0.00067 mM for malonyl-CoA (KI-values: 0.00064 mM and 0.0007 mM malony-CoA (from secondary Dixon plots)); Drosophila melanogaster [Price 2010]
- 0.0016 mM for Hemipalmitoylcarnitinium bromide (with palmitoyl-carnitine, reverse reaction); Rattus norvegicus [Gandour 1988]
- 0.0035 mM for L-aminocarnitine (CPT II); Homo sapiens [Hertel 1999]
- 0.0051 mM for Hemipalmitoylcarnitinium bromide (with carnitine, forward reaction); Rattus norvegicus [Gandour 1988]
- 0.009 mM for palmitoylcarnitine (versus palmitoyl-CoA); Rattus norvegicus [Gandour 1988]
- 0.0104 mM for Palmitoylcholine (versus palmitoyl-CoA); Rattus norvegicus [Gandour 1988]
- 0.014 mM for palmitoylcarnitine (versus carnitine); Rattus norvegicus [Gandour 1988]
- 0.0188 mM for trans-2-hexadecenoyl-CoA (pH 7.4, 37°C); Homo sapiens [Violante 2010]
- 0.019 mM for Palmitoylcholine (versus carnitine); Rattus norvegicus [Gandour 1988]
- 0.0215 mM for Hemipalmitoylcarnitinium bromide (with palmitoyl-CoA, forward reaction); Rattus norvegicus [Gandour 1988]
- 0.045 mM for acetyl-CoA; Homo sapiens [Zierz 1987]
- 0.045 mM for CoA; Homo sapiens [Zierz 1987]
- 0.17 mM for malonyl-CoA; Bos taurus [Ramsay 1987]
- 0.2 mM for 11-trimethylamino-undecanoyl-DL-carnitine; Bos taurus [Ramsay 1987]
- 0.6 mM for chenodeoxycholic acid; Rattus norvegicus [Sekas 1992]
- 0.9 mM for 2-bromoacetyl-CoA; Bos taurus [Ramsay 1987]
- 15 mM for octyl-glucoside (with octanoyl-CoA as substrate); Bos taurus [Fiol 1988]

IC50:
- 0.000015 mM for etomoxiryl-CoA (IC50: 0.000015 mM in muscle); Rattus norvegicus [Bentebibel 2006]
- 0.00003 mM for malonyl-CoA; Homo sapiens [Yamazaki 2008]
- 0.00004 mM for C75-CoA (IC50: 0.00004 mM in muscle); Rattus norvegicus [Bentebibel 2006]
- 0.00007 mM for malonyl-CoA (Glu3, Leu23, and Ser24 in M-CPTI are important for malonyl-CoA inhibition and binding but not for calalysis. IC50: 0.00007 mM for wild-type enzyme, 0.01 mM for mutant enzyme E3A, 0.00015 for mutant enzyme H5A, 0.01 mM for mutant enzyme E3A/V19A/L23A/S24A,); Homo sapiens [Zhu 2003]
- 0.00007 mM for malonyl-CoA (mitochondrial isolate from liver, high polyunsaturated fat diet); Oncorhynchus mykiss [Morash 2009]
- 0.000079 mM for malonyl-CoA (CPT I, liver); Oncorhynchus mykiss [Morash 2008]
- 0.000096 mM for malonyl-CoA (wild-type protein, 1 mM carnitine, mitochondrial preparation); Homo sapiens [Relat 2009]
- 0.00011 mM for malonyl-CoA (mitochondrial isolate from liver, high saturated fat diet); Oncorhynchus mykiss [Morash 2009]
- 0.000117 mM for malonyl-CoA (wild-type protein, 0.683 mM carnitine, mitochondrial preparation); Homo sapiens [Relat 2009]
- 0.00012 mM for malonyl-CoA (mitochondrial isolate from liver, control diet); Oncorhynchus mykiss [Morash 2009]
- 0.00019 mM for malonyl-CoA (chimeric protein: residues 1-50 of pig enzyme recombined with human enzyme, mitochondrial preparation); Homo sapiens [Relat 2009]
- 0.00019 mM for malonyl-CoA (mitochondria isolated from newborn pig, pH 7.2, 30°C); Sus scrofa [Lin 2010]
- 0.00021 mM for malonyl-CoA (mitochondria isolated from adult pig, pH 7.2, 30°C); Sus scrofa [Lin 2010]
- 0.00024 mM for C75-CoA (IC50: 0.00024 mM recombinant isozyme L-CPT I); Rattus norvegicus [Bentebibel 2006]
- 0.000246 mM for malonyl-CoA (D17E mutant protein, 0.770 mM carnitine, mitochondrial preparation); Homo sapiens [Relat 2009]
- 0.00025 mM for C75-CoA (potent competitive inhibition, IC50: 0.00025 mM in INS(832/13) cells, binds tightly but reversibly to CPT I, C75 applied in vivo is transformed to C75-CoA and inhibits fatty acid oxidation, e.g. in pancreatic INS(823/13), m); Homo sapiens [Bentebibel 2006]
- 0.00025 mM for etomoxiryl-CoA (IC50: 0.00025 mM in liver); Rattus norvegicus [Bentebibel 2006]
- 0.00026 mM for malonyl-CoA (mitochondria isolated from 24-h-old, fed pig, pH 7.2, 30°C); Sus scrofa [Lin 2010]
- 0.000279 mM for malonyl-CoA (D17E mutant protein, 1 mM carnitine, mitochondrial preparation); Homo sapiens [Relat 2009]
- 0.000284 mM for malonyl-CoA (E17D mutant protein, 0.606 mM carnitine, mitochondrial preparation); Sus scrofa [Relat 2009]
- 0.000297 mM for malonyl-CoA (E17D mutant protein, 1 mM carnitine, mitochondrial preparation); Sus scrofa [Relat 2009]
- 0.000325 mM for malonyl-CoA (chimeric protein: residues 1-128 of pig enzyme recombined with human enzyme, mitochondrial preparation); Homo sapiens [Relat 2009]
- 0.00035 mM for malonyl-CoA (mitochondrial isolate from red muscle, high polyunsaturated fat diet); Oncorhynchus mykiss [Morash 2009]
- 0.000359 mM for malonyl-CoA (chimeric protein: residues 1-128 of human enzyme recombined with pig enzyme, mitochondrial preparation); Sus scrofa [Relat 2009]
- 0.00036 mM for C75-CoA (IC50: 0.00036 mM recombinant isozyme M-CPT I, binds tightly but reversibly to CPT I, C75 applied in vivo is transformed to C75-CoA); Rattus norvegicus [Bentebibel 2006]
- 0.00037 mM for malonyl-CoA (CPT I, white muscle); Oncorhynchus mykiss [Morash 2008]
- 0.0004 mM for malonyl-CoA (CPT I, heart); Oncorhynchus mykiss [Morash 2008]
- 0.000457 mM for malonyl-CoA (chimeric protein: residues 1-50 of human enzyme recombined with pig enzyme, mitochondrial preparation); Sus scrofa [Relat 2009]
- 0.00046 mM for C75-CoA (IC50: 0.00046 mM in L6E9 myotubes, binds tightly but reversibly to CPT I, C75 applied in vivo is transformed to C75-CoA and inhibits fatty acid oxidation, e.g. in pancreatic INS(823/13), m); Homo sapiens [Bentebibel 2006]
- 0.0005 mM for malonyl-CoA (IC50: 0.0005 mM for the recombinant wild-type enzyme); Homo sapiens [Liu 2005]
- 0.00052 mM for malonyl-CoA (IC50: 0.00052 mM for the recombinant revertant A305C, IC50 values of recombinant mutant isozymes M-CPT I overview); Homo sapiens [Liu 2005]
- 0.00053 mM for malonyl-CoA (mitochondria isolated from 24-h-old, fasted pig, pH 7.2, 30°C); Sus scrofa [Lin 2010]
- 0.00055 mM for malonyl-CoA (CPT I, red muscle); Oncorhynchus mykiss [Morash 2008]
- 0.00055 mM for malonyl-CoA (wild-type protein, 0.198 mM carnitine, mitochondrial preparation); Sus scrofa [Relat 2009]
- 0.0007 mM for C75-CoA (potent competitive inhibition, IC50: 0.0007 mM in liver); Rattus norvegicus [Bentebibel 2006]
- 0.00074 mM for malonyl-CoA (at 0.035 mM palmitoyl-CoA); Drosophila melanogaster [Price 2010]
- 0.00076 mM for malonyl-CoA (at 0.035 mM palmitoyl-CoA); Drosophila melanogaster [Price 2010]
- 0.000804 mM for malonyl-CoA (wild-type protein, 1 mM carnitine, mitochondrial preparation); Sus scrofa [Relat 2009]
- 0.000906 mM for malonyl-CoA (IC50: 906 nM); Sus scrofa [Relat 2004]
- 0.00101 mM for malonyl-CoA (at 0.07 mM palmitoyl-CoA); Drosophila melanogaster [Price 2010]
- 0.00119 mM for malonyl-CoA (mitochondrial isolate from red muscle, control diet); Oncorhynchus mykiss [Morash 2009]
- 0.00121-0.00287 mM for etomoxiryl-CoA (IC50: 0.00121 mM in INS(832/13) cells, IC50: 0.00287 in L6E9 myotubes); Homo sapiens [Bentebibel 2006]
- 0.00183 mM for malonyl-CoA (mitochondrial isolate from red muscle, high saturated fat diet); Oncorhynchus mykiss [Morash 2009]
- 0.00232 mM for malonyl-CoA (at 0.07 mM palmitoyl-CoA); Drosophila melanogaster [Price 2010]
- 0.0031 mM for etomoxiryl-CoA (IC50: 0.0031 mM recombinant isozyme M-CPT I); Rattus norvegicus [Bentebibel 2006]
- 0.00339 mM for malonyl-CoA (IC50: 0.00339 mM for wild-type enzyme, 0.00021 mM for mutant enzyme E590A, 0.00039 mM for mutant enzyme E590Q, 0.00025 mM for mutant enzyme E590K); Rattus norvegicus [Napal 2003]
- 0.0041 mM for etomoxiryl-CoA (IC50: 0.0041 mM recombinant isozyme L-CPT I); Rattus norvegicus [Bentebibel 2006]
- 0.0073-0.0384 mM for malonyl-CoA (IC50: 0.0073 mM for the recombinant wild-type isozyme CPT1A, IC50: 0.0384 mM for CPT1A mutant R243T, IC50 values of other mutants, overview, determination of two binding sites, the A site and the O site, the latter involved residue Arg243, binding struct); Homo sapiens [Lopez-Vinas 2007]
- 0.0087 mM for malonyl-CoA (IC50 0.0087 mM for mutant enzyme N464D); Rattus norvegicus [Morillas 2003]
- 0.01 mM for malonyl-CoA (IC50 for wild-type M-CPT-1 is 0.010 mM); Ovis aries [Price 2003]
- 0.0123 mM for malonyl-CoA (IC50: 0.0123 for wild-type enzyme); Rattus norvegicus [Morillas 2003]
- 0.015 mM for malonyl-CoA (IC50 0.015 mM for mutant enzyme T314S); Rattus norvegicus [Morillas 2003]
- 0.0252 mM for malonyl-CoA (10 min pre-incubation with malonyl-CoA); Macrobrachium borellii [Lavarias 2009]
- 0.0275 mM for malonyl-CoA (IC50 0.0275 mM for mutant enzyme C608A); Rattus norvegicus [Morillas 2003]
- 0.0298 mM for malonyl-CoA (IC50 for wild-type L-CPT-1 is 0.0298 mM); Ovis aries [Price 2003]
- 0.03556 mM for malonyl-CoA (protein with deletion of residue 1-18, mitochondrial preparation); Sus scrofa [Relat 2009]
- 0.03919 mM for malonyl-CoA (protein with deletion of residue 1-28, mitochondrial preparation); Sus scrofa [Relat 2009]
- 0.0395 mM for malonyl-CoA (IC50 0.0395 mM for mutant enzyme A478G); Rattus norvegicus [Morillas 2003]
- 0.0768 mM for malonyl-CoA (mitochondrial isolate); Rattus norvegicus [Sharma 2010]
- 0.1058 mM for malonyl-CoA (without pre-incubation with malonyl-CoA); Macrobrachium borellii [Lavarias 2009]
- 0.1103 mM for malonyl-CoA (mitochondrial isolate, after incubation with protein kinase A); Rattus norvegicus [Sharma 2010]
- 0.155 mM for malonyl-CoA (IC50 0.155 mM for mutant enzyme M593A); Rattus norvegicus [Morillas 2003]
- 0.319 mM for malonyl-CoA (IC50 0.319 mM for mutant enzyme M593 mM); Rattus norvegicus [Morillas 2003]

KM:
- Km values for carnitine with different acyl-CoA substrates; Homo sapiens [Finocchiaro 1990]
- Km values of deletion and chimeric L-CPT I mutants; Rattus norvegicus, Sus scrofa [Nicot 2002]
- L-CPT I behaves like a natural chimera of M-CPT I and L-CPT I due to malonyl-CoA sensitivity and Km values compared to the enzymes of other organisms; Sus scrofa [Nicot 2001]
- Michaelis-Menten kinetics at different developmental stages of cats, overview; Felis catus [Lin 2005]
- Michaelis-Menten kinetics at different developmental stages of pigs, overview; Sus scrofa [Lyvers Peffer 2007]
- alterations in long-chain acyl-CoA binding to albumin in the CPT assay appreciablly affect the reaction at commonly used substrate concentrations; Rattus norvegicus [McCormick 1983a]
- effects of malonyl-CoA on kinetics; Bos taurus [Fiol 1984]
- influence of detergent on Km value; Bos taurus [Fiol 1988]
- kinetics; Rattus norvegicus [Singh 1995]
- overview: Km values for several acyl-CoA and acyl-carnitine substrates, both reaction directions, peroxisomal and mitochondrial isozyme; Gallus gallus [Ishii 1987]
- overview: Km values of recombinant chimeric proteins of L-CPT I and M-CPT I; Rattus norvegicus [Jackson 2000]
- the apparent KM-value in liver increases from birth to 3 weeks and then decreases and remains constant after 6 weeks of age. The highest Km-value is in 3-week old dogs and is about 50% greater than in older dogs. The apparent Km-value for carnitine measured in muscle is relatively constant in dogs of all ages tested. The apparent KM-for carnitine is 27% lower in muscle than in liver. Carnitine may have an important role in the regulation of fatty acid oxidation and incrrased dietary carnitine may improve fatty acid oxidative capacity in developing dogs; Canis lupus familiaris [Lin 2003]
- 0.0008 mM for palmitoyl-CoA; Bos taurus [Derrick 1986]
- 0.0008 mM for palmitoyl-CoA (with C8-CoA); Bos taurus [Ramsay 1987]
- 0.0009 mM for decanoyl-CoA; Bos taurus [Ramsay 1987]
- 0.0012 mM for myristoyl-CoA; Bos taurus [Ramsay 1987]
- 0.0017 mM for L-carnitine (mutant T314S); Rattus norvegicus [Morillas 2003]
- 0.0017 mM for palmitoyl-CoA (mutant T314S); Rattus norvegicus [Morillas 2003]
- 0.0017 mM for stearoyl-CoA; Bos taurus [Ramsay 1987]
- 0.0018 mM for hexanoyl-CoA; Bos taurus [Ramsay 1987]
- 0.004 mM for dodecanoyl-CoA; Bos taurus [Ramsay 1987]
- 0.0041 mM for L-carnitine (mutant N464D); Rattus norvegicus [Morillas 2003]
- 0.0041 mM for palmitoyl-CoA (mutant N464D); Rattus norvegicus [Morillas 2003]
- 0.0049 mM for L-carnitine (wild-type); Rattus norvegicus [Morillas 2003]
- 0.0049 mM for palmitoyl-CoA (recombinant wild-type CPT I); Rattus norvegicus [Morillas 2001]
- 0.0049 mM for palmitoyl-CoA (wild-type); Rattus norvegicus [Morillas 2003]
- 0.0051 mM for butyryl-CoA; Bos taurus [Ramsay 1987]
- 0.0055 mM for CoA; Bos taurus [Halperin 1979]
- 0.0061 mM for L-carnitine (mutant M593A); Rattus norvegicus [Morillas 2003]
- 0.0061 mM for palmitoyl-CoA (mutant M593A); Rattus norvegicus [Morillas 2003]
- 0.0062 mM for palmitoyl-CoA (mutant enzyme E3A/H5A/V19A/L23A/S24A); Homo sapiens [Zhu 2003]
- 0.0063 mM for L-carnitine (mutant M593E); Rattus norvegicus [Morillas 2003]
- 0.0063 mM for palmitoyl-CoA (mutant M593E); Rattus norvegicus [Morillas 2003]
- 0.007 mM for palmitoyl-CoA (30°C, recombinant CPT1A mutant R243T); Homo sapiens [Lopez-Vinas 2007]
- 0.0071 mM for palmitoyl-CoA (pH 7.4, 37°C); Homo sapiens [Violante 2010]
- 0.0074 mM for L-carnitine (mutant M593S); Rattus norvegicus [Morillas 2003]
- 0.0074 mM for palmitoyl-CoA (mutant M593S); Rattus norvegicus [Morillas 2003]
- 0.0078 mM for palmitoyl-CoA (mutant enzyme E3A/V19A/L23A/S24A); Homo sapiens [Zhu 2003]
- 0.0081 mM for trans-2-hexadecenoyl-CoA (pH 7.4, 37°C); Homo sapiens [Violante 2010]
- 0.011 mM for lauroyl-CoA; Homo sapiens [Finocchiaro 1990]
- 0.011 mM for palmitoyl-CoA (CPT I); Rattus norvegicus [Colquhoun 2002]
- 0.0122 mM for palmitoyl-CoA; Homo sapiens [Finocchiaro 1990]
- 0.0127 mM for palmitoyl-CoA (enzyme from intestine, at pH 8.0 and 37°C); Tachysurus fulvidraco [Zheng 2013]
- 0.0137 mM for palmitoyl-CoA (enzyme from heart, at pH 8.0 and 37°C); Tachysurus fulvidraco [Zheng 2013]
- 0.014 mM for palmitoyl-CoA (enzyme from muscle, at pH 8.0 and 37°C); Tachysurus fulvidraco [Zheng 2013]
- 0.0151 mM for L-carnitine (mutant A478G); Rattus norvegicus [Morillas 2003]
- 0.0151 mM for palmitoyl-CoA (mutant A478G); Rattus norvegicus [Morillas 2003]
- 0.0159 mM for palmitoyl-CoA (enzyme from liver, at pH 8.0 and 37°C); Tachysurus fulvidraco [Zheng 2013]
- 0.0167 mM for palmitoyl-CoA (enzyme from spleen, at pH 8.0 and 37°C); Tachysurus fulvidraco [Zheng 2013]
- 0.017 mM for decanoyl-CoA; Homo sapiens [Finocchiaro 1990]
- 0.017 mM for palmitoyl-CoA (CPT I after gamma-linoleic acid treatment); Rattus norvegicus [Colquhoun 2002]
- 0.018 mM for palmitoyl-CoA; Bos taurus [Halperin 1979]
- 0.018 mM for stearoyl-CoA; Homo sapiens [Finocchiaro 1990]
- 0.022 mM for acetyl-CoA; Bos taurus [Ramsay 1987]
- 0.023 mM for octanoyl-CoA; Homo sapiens [Finocchiaro 1990]
- 0.0242 mM for palmitoyl-CoA; Bos taurus [Fiol 1984]
- 0.0243 mM for L-carnitine (mutant C608A); Rattus norvegicus [Morillas 2003]
- 0.0243 mM for palmitoyl-CoA (mutant C608A); Rattus norvegicus [Morillas 2003]
- 0.028 mM for palmitoyl-CoA (purified recombinant L-CPT I, reconstituted in liposomes); Rattus norvegicus [McGarry 2000]
- 0.03 mM for palmitoyl-CoA (chimaera in which the distinctive N-terminal segment of ovine m-BPT 1 is replaced with that from rat M-CPT 1); Ovis aries [Price 2003]
- 0.031 mM for myristoyl-CoA; Homo sapiens [Finocchiaro 1990]
- 0.033 mM for palmitoyl-CoA (mutant A381D); Rattus norvegicus [Morillas 2001]
- 0.034 mM for palmitoyl-CoA (recombinant CPT II); Rattus norvegicus [Johnson 1995]
- 0.035 mM for palmitoyl-CoA (recombinant wild-type L-CPT I); Sus scrofa [Nicot 2001, Nicot 2002]
- 0.0374 mM for palmitoyl-CoA (wild-type L-CPT1); Ovis aries [Price 2003]
- 0.039 mM for L-carnitine (purified recombinant L-CPT I, reconstituted in liposomes); Rattus norvegicus [McGarry 2000]
- 0.039 mM for palmitoyl-CoA; Bos taurus [Derrick 1986]
- 0.0404 mM for palmitoyl-CoA (mutant enzyme H5A); Homo sapiens [Zhu 2003]
- 0.042 mM for L-carnitine; Rattus norvegicus [Singh 1995]
- 0.043 mM for palmitoyl-CoA (recombinant wild-type L-CPT I); Rattus norvegicus [Nicot 2002]
- 0.0448 mM for palmitoyl-CoA (mutant enzyme L764R); Homo sapiens [Dai 2003]
- 0.0466 mM for palmitoyl-CoA (wild-type enzyme); Homo sapiens [Dai 2003]
- 0.047 mM for palmitoyl-CoA; Rattus norvegicus [McCormick 1983a]
- 0.055 mM for palmitoyl-CoA; Rattus norvegicus [Singh 1995]
- 0.056 mM for L-carnitine (30°C, recombinant CPT1A mutant R243T); Homo sapiens [Lopez-Vinas 2007]
- 0.0593 mM for L-carnitine (wild-type enzyme); Rattus norvegicus [Napal 2003]
- 0.0622 mM for palmitoyl-CoA (mutant enzyme E590A); Rattus norvegicus [Napal 2003]
- 0.066 mM for palmitoyl-CoA (pH 8.0, 37°C, recombinant revertant A305C); Homo sapiens [Liu 2005]
- 0.0676 mM for palmitoyl-CoA (wild-type M-CPT1); Ovis aries [Price 2003]
- 0.0679 mM for palmitoyl-CoA (wild-type enzyme); Homo sapiens [Zhu 2003]
- 0.073 mM for palmitoyl-CoA (pH 8.0, 37°C, recombinant wild-type enzyme); Homo sapiens [Liu 2005]
- 0.0744 mM for palmitoyl-CoA (mutant enzyme E590Q); Rattus norvegicus [Napal 2003]
- 0.0748 mM for L-carnitine (mutant enzyme E590Q); Rattus norvegicus [Napal 2003]
- 0.079 mM for palmitoyl-CoA (mitochondria isolated from newborn pig, pH 7.2, 30°C); Sus scrofa [Lin 2010]
- 0.0823 mM for palmitoyl-CoA (mutant enzyme E3A); Homo sapiens [Zhu 2003]
- 0.083 mM for palmitoyl-CoA (pH 7.0, recombinant enzyme); Sus scrofa [Relat 2004]
- 0.0876 mM for L-carnitine (mutant enzyme E590A); Rattus norvegicus [Napal 2003]
- 0.092 mM for L-carnitine (CPT I); Rattus norvegicus [Colquhoun 2002]
- 0.093 mM for L-carnitine (mutant A381D); Rattus norvegicus [Morillas 2001]
- 0.098 mM for L-carnitine (CPT I after gamma-linoleic acid treatment); Rattus norvegicus [Colquhoun 2002]
- 0.0989 mM for palmitoyl-CoA; Macrobrachium borellii [Lavarias 2009]
- 0.1 mM for L-carnitine (recombinant wild-type L-CPT I); Rattus norvegicus [Nicot 2002]
- 0.104 mM for palmitoyl-CoA; Drosophila melanogaster [Price 2010]
- 0.105 mM for L-carnitine (recombinant CPT II); Rattus norvegicus [De Vries 1997]
- 0.108 mM for L-carnitine (with C8-CoA); Bos taurus [Ramsay 1987]
- 0.12 mM for L-carnitine (wild-type protein, COS-7 cell lysate); Homo sapiens [Yao 2008]
- 0.12 mM for L-carnitine (with C12-CoA); Bos taurus [Ramsay 1987]
- 0.123 mM for L-palmitoylcarnitine; Homo sapiens [Finocchiaro 1990]
- 0.126 mM for L-carnitine (recombinant wild-type L-CPT I); Sus scrofa [Nicot 2001, Nicot 2002]
- 0.129 mM for L-carnitine (recombinant wild-type CPT I); Rattus norvegicus [Morillas 2001]
- 0.13 mM for L-carnitine (V368I mutant protein, COS-7 cell lysate); Homo sapiens [Yao 2008]
- 0.135 mM for L-carnitine (30°C, recombinant wildtype isozyme CPT1A); Homo sapiens [Lopez-Vinas 2007]
- 0.14 mM for L-carnitine (M647V mutant protein, COS-7 cell lysate); Homo sapiens [Yao 2008]
- 0.14 mM for L-palmitoylcarnitine; Bos taurus [Halperin 1979]
- 0.142 mM for palmitoyl-CoA (mitochondria isolated from 24-h-old, fed pig, pH 7.2, 30°C); Sus scrofa [Lin 2010]
- 0.147 mM for L-carnitine (3 wk old pig, liver); Sus scrofa [Lyvers Peffer 2007]
- 0.147-0.28 mM for L-carnitine (liver CPT 1); Sus scrofa [Lyvers Peffer 2007]
- 0.152 mM for hexanoyl-CoA; Homo sapiens [Finocchiaro 1990]
- 0.1535 mM for palmitoyl-CoA (wild-type enzyme); Rattus norvegicus [Napal 2003]
- 0.17 mM for L-carnitine (peroxisomal soluble enzyme); Bos taurus [Ramsay 1988]
- 0.179 mM for L-carnitine (1 wk old pig, liver); Sus scrofa [Lyvers Peffer 2007]
- 0.18 mM for L-carnitine; Bos taurus [Derrick 1986]
- 0.185 mM for L-carnitine (with C16-CoA); Bos taurus [Ramsay 1987]
- 0.197 mM for L-carnitine (pH 7.0, recombinant enzyme); Sus scrofa [Relat 2004]
- 0.1976 mM for L-carnitine (wild-type protein, mitochondrial preparation); Sus scrofa [Relat 2009]
- 0.2 mM for L-carnitine (isoform L-CPT I); Rattus norvegicus [Weis 1994]
- 0.215 mM for L-carnitine (wild-type L-CPT 1); Ovis aries [Price 2003]
- 0.218 mM for L-carnitine (adult pig, liver); Sus scrofa [Lyvers Peffer 2007]
- 0.228 mM for L-carnitine (1 wk old pig, skeletal muscle); Sus scrofa [Lyvers Peffer 2007]
- 0.228-0.46 mM for L-carnitine (skeletal muscle CPT 1); Sus scrofa [Lyvers Peffer 2007]
- 0.24 mM for L-carnitine (isoform CPT1c, at pH 7.4 and 30°C); Rattus norvegicus [Hada 2014]
- 0.244 mM for L-carnitine (8 wk old pig, liver); Sus scrofa [Lyvers Peffer 2007]
- 0.245 mM for L-carnitine (24 h old pig, skeletal muscle); Sus scrofa [Lyvers Peffer 2007]
- 0.254 mM for L-carnitine (24 h old pig, liver); Sus scrofa [Lyvers Peffer 2007]
- 0.273 mM for palmitoyl-CoA (mutant enzyme DELTA1-18/V19A/L23A/S24A); Homo sapiens [Zhu 2003]
- 0.278 mM for L-carnitine (newborn pig, liver); Sus scrofa [Lyvers Peffer 2007]
- 0.28 mM for L-carnitine (5 wk old pig, liver); Sus scrofa [Lyvers Peffer 2007]
- 0.28 mM for L-carnitine (adult pig, skeletal muscle); Sus scrofa [Lyvers Peffer 2007]
- 0.293 mM for palmitoyl-CoA (mitochondria isolated from 24-h-old, fasted pig, pH 7.2, 30°C); Sus scrofa [Lin 2010]
- 0.314 mM for L-carnitine (3 wk old pig, skeletal muscle); Sus scrofa [Lyvers Peffer 2007]
- 0.326 mM for L-carnitine (8 wk old pig, skeletal muscle); Sus scrofa [Lyvers Peffer 2007]
- 0.35 mM for L-carnitine (P504L mutant protein, COS-7 cell lysate); Homo sapiens [Yao 2008]
- 0.35 mM for L-carnitine (V605L mutant protein, COS-7 cell lysate); Homo sapiens [Yao 2008]
- 0.36 mM for L-carnitine (F352C mutant protein, COS-7 cell lysate); Homo sapiens [Yao 2008]
- 0.37 mM for L-carnitine (F352C/V368I mutant protein, COS-7 cell lysate); Homo sapiens [Yao 2008]
- 0.37 mM for L-carnitine (wild-type protein and P504L/V605L mutant protein, COS-7 cell lysate (doubly transfected)); Homo sapiens [Yao 2008]
- 0.38 mM for L-carnitine (P504L/V605L mutant protein, COS-7 cell lysate); Homo sapiens [Yao 2008]

References:
[Morillas 2001] Morillas, M.; Gomez-Puertas, P.; Roca, R.; Serra, D.; Asins, G.; Valencia, A.; Hegardt, F.G. Structural model of the catalytic core of carnitine palmitoyltransferase I and carnitine octanoyltransferase (COT). Mutation of CPT 1 histidine 473 and alanine 381 and COT alanine 238 impairs the catalytic activity (2001), J. Biol. Chem., 276, 45001-45008.
[Fiol 1984] Fiol, C.J.; Bieber, L.L. Sigmoid kinetics of purified beef heart mitochondrial carnitine palmitoyltransferase. Effect of pH and malonyl-CoA (1984), J. Biol. Chem., 259, 13084-13088.
[Derrick 1986] Derrick, J.P.; Tubbs, P.K.; Ramsay, R.R. Purification and properties of an easily solubilized L-carnitine palmitoyltransferase from beef liver mitochondria (1986), Biochem. Soc. Trans., 14, 698.
[Sekas 1992] Sekas, G.; Paul, H.S. Inhibition of carnitine acyltransferase activities by bile acids in rat liver peroxisomes (1992), Biochim. Biophys. Acta, 1125, 396-402.
[Ramsay 1988] Ramsay, R.R. The soluble carnitine palmitoyltransferase from bovine liver. A comparison with the enzymes from peroxisomes and from the mitochondrial inner membrane (1988), Biochem. J., 249, 239-245.
[Ramsay 1987] Ramsay, R.R.; Derrick, J.P.; Friend, A.S.; Tubbs, P.K. Purification and properties of the soluble carnitine palmitoyltransferase from bovine liver mitochondria (1987), Biochem. J., 244, 271-278.
[Fiol 1988] Fiol, C.J.; Bieber, L.L. Effects of octylglucoside and Triton X-100 on the kinetics and specificity of carnitine palmitoyltransferase (1988), Lipids, 23, 120-125.
[Zierz 1987] Zierz, S.; Engel, A.G. Different sites of inhibition of carnitine palmitoyltransferase by malonyl-CoA, and by acetyl-CoA and CoA, in human skeletal muscle (1987), Biochem. J., 245, 205-209.
[Murthy 1987] Murthy, M.S.R.; Pande, S.V. Some differences in the properties of carnitine palmitoyltransferase activities of the mitochondrial outer and inner membranes (1987), Biochem. J., 248, 727-733.
[Murthy 1990a] Murthy, M.S.R.; Pande, S.V. Characterization of a solubilized malonyl-CoA-sensitive carnitine palmitoyltransferase from the mitochondrial outer membrane as a protein distinct from the malonyl-CoA-insensitive carnitine palmitoyltransferase of the inner membrane (1990), Biochem. J., 268, 599-604.
[Halperin 1979] Halperin, M.L.; Pande, S.V. Fatty acyl group transport into mitochondria: carnitine palmitoyl transferases EC 2.3.1.23 and the carnitine-acylcarnitine translocase (1979), Methods Enzymol., 56, 368-378.
[Ramsay 1991] Ramsay, R.R.; Mancinelli, G.; Arduini, A. Carnitine palmitoyltransferase in human erythrocyte membrane. Properties and malonyl-CoA sensitivity (1991), Biochem. J., 275, 685-688.
[Murthy 1990b] Murthy, M.S.R.; Ramsay, R.R.; Pande, S.V. Carnitine analogues and carnitine palmitoyltransferases (1990), Biochem. Soc. Trans., 18, 604-605.
[Ishii 1987] Ishii, S.; Ishii, H.; Watanabe, T.; Suga, T. Purification and properties of peroxisomal carnitine palmitoyltransferase in chick embryo liver (1987), Biochim. Biophys. Acta, 924, 530-542.
[Gandour 1988] Gandour, R.D.; Colucci, W.J.; Stelly, T.C.; Brady, P.S.; Brady, L.J. Hemipalmitoylcarnitinium, a strong competitive inhibitor of purified hepatic carnitine palmitoyltransferase (1988), Arch. Biochem. Biophys., 267, 515-520.
[Kashfi 1991] Kashfi, K.; Cook, G.A. Malonyl-CoA inhibits proteolysis of carnitine palmitoyltransferase (1991), Biochem. Biophys. Res. Commun., 178, 600-605.
[McCormick 1983a] McCormick, K.; Notar-Francesco, V.J. Importance of albumin binding in the assay for carnitine palmitoyltransferase (1983), Biochem. J., 216, 495-498.
[Finocchiaro 1990] Finocchiaro, G.; Colombo, I.; DiDonato, S. Purification, characterization and partial amino acid sequences of carnitine palmitoyl-transferase from human liver (1990), FEBS Lett., 274, 163-166.
[Declercq 1987] Declercq, P.E.; Falck, J.R.; Kuwajima, M.; Tyminski, H.; Foster, D.W.; McGarry, J.D. Characterization of the mitochondrial carnitine palmitoyltransferase enzyme system. I. Use of inhibitors (1987), J. Biol. Chem., 262, 9812-9821.
[Woeltje 1990b] Woeltje, K.F.; Esser, V.; Weis, B.C.; Cox, W.F.; Schroeder, J.G.; Liao, S.L.; Foster, D.W.; McGarry, J.D. Inter-tissue and inter-species characteristics of the mitochondrial carnitine palmitoyltransferase enzyme system (1990), J. Biol. Chem., 265, 10714-10719.
[Kopec 1973] Kopec, B.; Fritz, I.B. Comparison of properties of carnitine palmitoyltransferase I with those of carnitine palmitoyltransferase II, and preparation of antibodies to carnitine palmitoyltransferases (1973), J. Biol. Chem., 248, 4069-4074.
[Weis 1994] Weis, B.C.; Cowan, A.T.; Brown, N.; Foster, D.W.; McGarry, J.D. Use of a selective inhibitor of liver carnitine palmitoyltransferase I (CPT I) allows quantification of its contribution to total CPT I activity in rat heart. Evidence that the dominant cardiac CPT I isoform is identical to the skeletal muscle enzyme (1994), J. Biol. Chem., 269, 26443-26448.
[Kashfi 1994] Kashfi, K.; Mynatt, R.L.; Cook, G.A. Hepatic carnitine palmitoyltransferase-I has two independent inhibitory binding sites for regulation of fatty acid oxidation (1994), Biochim. Biophys. Acta, 1212, 245-252.
[Singh 1995] Singh, H.; Poulos, A. Substrate specificity of rat liver mitochondrial carnitine palmitoyl transferase I: evidence against alpha-oxidation of phytanic acid in rat liver mitochondria (1995), FEBS Lett., 359, 179-183.
[Johnson 1995] Johnson, T.M.; Mann, W.R.; Dragland, C.J.; Anderson, R.C.; Nemecek, G.M.; Bell, P.A. Over-expression and characterization of active recombinant rat liver carnitine palmitoyltransferase II using baculovirus (1995), Biochem. J., 309, 689-693.
[Zhu 1997] Zhu, H.; Shi, J.; Cregg, J.M.; Woldegiorgis, G. Reconstitution of highly expressed human heart muscle carnitine palmitoyltransferase I (1997), Biochem. Biophys. Res. Commun., 239, 498-502.
[De Vries 1997] De Vries, Y.; Arvidson, D.N.; Waterham, H.R.; Cregg, J.M.; Woldegiorgis, G. Functional characterization of mitochondrial carnitine palmitoyltransferases I and II expressed in the yeast Pichia pastoris (1997), Biochemistry, 36, 5285-5292.
[Hertel 1999] Hertel, K.; Gellerich, F.N.; Hein, W.; Zierz, S. Kinetic investigation of carnitine palmitoyltransferases in homogenates of human skeletal muscle using L-amino-carnitine and malonyl-CoA (1999), Adv. Exp. Med. Biol., 466, 87-93.
[Jackson 2000] Jackson, V.N.; Cameron, J.M.; Fraser, F.; Zammit, V.A.; Price, N.T. Use of six chimeric proteins to investigate the role of intramolecular interactions in determining the kinetics of carnitine palmitoyltransferase I isoforms (2000), J. Biol. Chem., 275, 19560-19566.
[Nicot 2001] Nicot, C.; Hegardt, F.G.; Woldegiorgis, G.; Haro, D.; Marrero, P.F. Pig liver carnitine palmitoyltransferase I, with low Km for carnitine and high sensitivity to malonyl-CoA inhibition, is a natural chimera of rat liver and muscle enzymes (2001), Biochemistry, 40, 2260-2266.
[Colquhoun 2002] Colquhoun, A. Gamma-linolenic acid alters the composition of mitochondrial membrane subfractions, decreases outer mitochondrial membrane binding of hexokinase and alters carnitine palmitoyltransferase I properties in the Walker 256 rat tumour (2002), Biochim. Biophys. Acta, 1583, 74-84.
[Nicot 2002] Nicot, C.; Relat, J.; Woldegiorgis, G.; Haro, D.; Marrero, P.F. Pig liver carnitine palmitoyltransferase: chimera studies show that both the N- and C-terminal regions of the enzyme are important for the unusual high malonyl-CoA sensitivity (2002), J. Biol. Chem., 277, 10044-10049.
[McGarry 2000] McGarry, J.D.; Brown, N.F. Reconstitution of purified, active and malonyl-CoA-sensitive rat liver carnitine palmitoyltransferase I: relationship between membrane environment and malonyl-CoA sensitivity (2000), Biochem. J., 349, 179-187.
[Zhu 2003] Zhu, H.; Shi, J.; Treber, M.; Dai, J.; Arvidson, D.N.; Woldegiorgis, G. Substitution of glutamate-3, valine-19, leucine-23, and serine-24 with alanine in the N-terminal region of human heart muscle carnitine palmitoyltransferase I abolishes malonyl CoA inhibition and binding (2003), Arch. Biochem. Biophys., 413, 67-74.
[Dai 2003] Dai, J.; Zhu, H.; Woldegiorgis, G. Leucine-764 near the extreme C-terminal end of carnitine palmitoyltransferase I is important for activity (2003), Biochem. Biophys. Res. Commun., 301, 758-763.
[Price 2003] Price, N.T.; Jackson, V.N.; van der Leij, F.R.; Cameron, J.M.; Travers, M.T.; Bartelds, B.; Huijkman, N.C.; Zammit, V.A. Cloning and expression of the liver and muscle isoforms of ovine carnitine palmitoyltransferase 1: residues within the N-terminus of the muscle isoform influence the kinetic properties of the enzyme (2003), Biochem. J., 372, 871-879.
[Relat 2004] Relat, J.; Nicot, C.; Gacias, M.; Woldegiorgis, G.; Marrero, P.F.; Haro, D. Pig muscle carnitine palmitoyltransferase I (CPTI beta), with low Km for carnitine and low sensitivity to malonyl-CoA inhibition, has kinetic characteristics similar to those of the rat liver (CPTI alpha) enzyme (2004), Biochemistry, 43, 12686-12691.
[Napal 2003] Napal, L.; Dai, J.; Treber, M.; Haro, D.; Marrero, P.F.; Woldegiorgis, G. A single amino acid change (substitution of the conserved Glu-590 with alanine) in the C-terminal domain of rat liver carnitine palmitoyltransferase I increases its malonyl-CoA sensitivity close to that observed with the muscle isoform of the enzyme (2003), J. Biol. Chem., 278, 34084-34089.
[Morillas 2003] Morillas, M.; Gomez-Puertas, P.; Bentebibel, A.; Selles, E.; Casals, N.; Valencia, A.; Hegardt, F.G.; Asins, G.; Serra, D. Identification of conserved amino acid residues in rat liver carnitine palmitoyltransferase I critical for malonyl-CoA inhibition (2003), J. Biol. Chem., 278, 9058-9063.
[Lin 2003] Lin, X.; Odle, J. Changes in kinetics of carnitine palmitoyltransferase in liver and skeletal muscle of dogs (Canis familiaris) throughout growth and development (2003), J. Nutr., 133, 1113-1119.
[Bentebibel 2006] Bentebibel, A.; Sebastian, D.; Herrero, L.; Lopez-Vinas, E.; Serra, D.; Asins, G.; Gomez-Puertas, P.; Hegardt, F.G. Novel effect of C75 on carnitine palmitoyltransferase I activity and palmitate oxidation (2006), Biochemistry, 45, 4339-4350.
[Liu 2005] Liu, H.; Zheng, G.; Treber, M.; Dai, J.; Woldegiorgis, G. Cysteine-scanning mutagenesis of muscle carnitine palmitoyltransferase I reveals a single cysteine residue (Cys-305) is important for catalysis (2005), J. Biol. Chem., 280, 4524-4531.
[Lopez-Vinas 2007] Lopez-Vinas, E.; Bentebibel, A.; Gurunathan, C.; Morillas, M.; de Arriaga, D.; Serra, D.; Asins, G.; Hegardt, F.G.; Gomez-Puertas, P. Definition by functional and structural analysis of two malonyl-CoA sites in carnitine palmitoyltransferase 1A (2007), J. Biol. Chem., 282, 18212-18224.
[Lyvers Peffer 2007] Lyvers Peffer, P.; Lin, X.; Jacobi, S.K.; Gatlin, L.A.; Woodworth, J.; Odle, J. Ontogeny of carnitine palmitoyltransferase I activity, carnitine-Km, and mRNA abundance in pigs throughout growth and development (2007), J. Nutr., 137, 898-903.
[Lin 2005] Lin, X.; House, R.; Odle, J. Ontogeny and kinetics of carnitine palmitoyltransferase in liver and skeletal muscle of the domestic felid (Felis domestica) (2005), J. Nutr. Biochem., 16, 331-338.
[Morash 2008] Morash, A.J.; Kajimura, M.; McClelland, G.B. Intertissue regulation of carnitine palmitoyltransferase I (CPTI): mitochondrial membrane properties and gene expression in rainbow trout (Oncorhynchus mykiss) (2008), Biochim. Biophys. Acta, 1778, 1382-1389.
[Yamazaki 2008] Yamazaki, N.; Matsuo, T.; Kurata, M.; Suzuki, M.; Fujiwaki, T.; Yamaguchi, S.; Terada, H.; Shinohara, Y. Substitutions of three amino acids in human heart/muscle type carnitine palmitoyltransferase I caused by single nucleotide polymorphisms (2008), Biochem. Genet., 46, 54-63.
[Lavarias 2009] Lavarias, S.; Pasquevich, M.Y.; Dreon, M.S.; Heras, H. Partial characterization of a malonyl-CoA-sensitive carnitine O-palmitoyltransferase I from Macrobrachium borellii (Crustacea: Palaemonidae) (2009), Comp. Biochem. Physiol. B, 152, 364-369.
[Morash 2009] Morash, A.J.; Bureau, D.P.; McClelland, G.B. Effects of dietary fatty acid composition on the regulation of carnitine palmitoyltransferase (CPT) I in rainbow trout (Oncorhynchus mykiss) (2009), Comp. Biochem. Physiol. B, 152, 85-93.
[Relat 2009] Relat, J.; Pujol-Vidal, M.; Haro, D.; Marrero, P.F. A characteristic Glu17 residue of pig carnitine palmitoyltransferase 1 is responsible for the low Km for carnitine and the low sensitivity to malonyl-CoA inhibition of the enzyme (2009), FEBS J., 276, 210-218.
[Yao 2008] Yao, D.; Mizuguchi, H.; Yamaguchi, M.; Yamada, H.; Chida, J.; Shikata, K.; Kido, H. Thermal instability of compound variants of carnitine palmitoyltransferase II and impaired mitochondrial fuel utilization in influenza-associated encephalopathy (2008), Hum. Mutat., 29, 718-727.
[Price 2010] Price, N.T.; Jackson, V.N.; Muller, J.; Moffat, K.; Borthwick, K.L.; Orton, T.; Zammit, V.A. Alternative exon usage in the single carnitine palmitoyltransferase 1 (CPT 1) gene of drosophila generates functional diversity in the kinetic properties of the enzyme. Differential expression of alternatively spliced variants in drosophila tissues (2010), J. Biol. Chem., 285, 7857-7865.
[Sharma 2010] Sharma, V.; Abraham, T.; So, A.; Allard, M.; McNeill, J. Functional effects of protein kinases and peroxynitrite on cardiac carnitine palmitoyltransferase-1 in isolated mitochondria (2010), Mol. Cell. Biochem., 337, 223-237.
[Lin 2010] Lin, X.; Shim, K.; Odle, J. Carnitine palmitoyltransferase I control of acetogenesis, the major pathway of fatty acid {beta}-oxidation in liver of neonatal swine (2010), Am. J. Physiol. Regul. Integr. Comp. Physiol., 298, R1435-R1443.
[Violante 2010] Violante, S.; Ijlst, L.; van Lenthe, H.; de Almeida, I.T.; Wanders, R.J.; Ventura, F.V. Carnitine palmitoyltransferase 2: New insights on the substrate specificity and implications for acylcarnitine profiling (2010), Biochim. Biophys. Acta, 1802, 728-732.
[Hada 2014] Hada, T.; Yamamoto, T.; Yamamoto, A.; Ohkura, K.; Yamazaki, N.; Takiguchi, Y.; Shinohara, Y. Comparison of the catalytic activities of three isozymes of carnitine palmitoyltransferase 1 expressed in COS7 cells (2014), Appl. Biochem. Biotechnol., 172, 1486-1496.
[Setoyama 2013] Setoyama, D.; Fujimura, Y.; Miura, D. Metabolomics reveals that carnitine palmitoyltransferase-1 is a novel target for oxidative inactivation in human cells (2013), Genes Cells, 18, 1107-1119.
[Zheng 2013] Zheng, J.; Luo, Z.; Zhu, Q.; Chen, Q.; Gong, Y. Molecular characterization, Tissue distribution and kinetic analysis of carnitine palmitoyltransferase I in juvenile yellow catfish Pelteobagrus fulvidraco (2013), Genomics, 101, 195-203.